3-Methylglutaconic Aciduria Type IV (SMP0000141, PW000214)

Organism: Homo sapiens
Category: Metabolite Pathway / Disease

Description
3-Methylglutaconic Aciduria Type IV, also called MGA, Type IV and MGA4, is a rare inborn error of metabolism (IEM) and autosomal recessive disorder and caused by a defective methylglutaconyl-CoA hydratase. Methylglutaconyl-CoA hydratase catalyzes the conversion of 3-Methylglutaconyl-CoA into 3-Hydroxy-3-methylglutaryl-CoA which is the substrate of hydroxymethylglutaryl-CoA lyase. This disorder is characterized by increased urinary excretion of 3-methylglutaconic acid. Symptoms of the disorder include poor growth and neurological degression. Currently, there is no effective treatment for 3-MGA type IV.

Reactions
1. Oxoglutaric acid + L-Leucine => Ketoleucine + L-Glutamic acid; catalyst: Branched-chain-amino-acid aminotransferase, cytosolic (BCAT1); EC 2.6.1.42; in Cytosol
2. 3-Hydroxyisovaleryl-CoA => Water + 3-Methylcrotonyl-CoA; catalyst: Enoyl-CoA hydratase, mitochondrial (ECHS1); EC 4.2.1.17; in Mitochondrion
3. Oxoglutaric acid + L-Valine => α-Ketoisovaleric acid + L-Glutamic acid; catalyst: Branched-chain-amino-acid aminotransferase, cytosolic (BCAT1); EC 2.6.1.42; in Cytosol
4. Oxoglutaric acid + L-Isoleucine => 3-Methyl-2-oxovaleric acid + L-Glutamic acid; catalyst: Branched-chain-amino-acid aminotransferase, cytosolic (BCAT1); EC 2.6.1.42; in Cytosol
5. Oxoglutaric acid + (S)-beta-Aminoisobutyric acid <=> L-Glutamic acid + (S)-Methylmalonic acid semialdehyde; catalyst: 4-aminobutyrate aminotransferase, mitochondrial (ABAT); in Mitochondrion
6. NAD + Water + (S)-Methylmalonic acid semialdehyde + Coenzyme A => Propionyl-CoA + Hydrogen carbonate + NADH; catalyst: Methylmalonate-semialdehyde dehydrogenase [acylating], mitochondrial (ALDH6A1); in Mitochondrion
7. Adenosine triphosphate + 3-Methylcrotonyl-CoA + Hydrogen carbonate => 3-Methylglutaconyl-CoA + Adenosine diphosphate; catalyst: Methylcrotonoyl-CoA carboxylase beta chain, mitochondrial (MCCC2), Methylcrotonoyl-CoA carboxylase subunit alpha, mitochondrial (MCCC1); EC 6.4.1.4; in Cytosol
8. Water + 3-Methylglutaconyl-CoA => 3-Hydroxy-3-methylglutaryl-CoA; catalyst: Methylglutaconyl-CoA hydratase, mitochondrial (AUH); EC 4.2.1.18; in Mitochondrion
9. 3-Hydroxy-3-methylglutaryl-CoA => Acetyl-CoA; catalyst: Hydroxymethylglutaryl-CoA lyase, mitochondrial (HMGCL); EC 4.1.3.4; in Mitochondrion
10. 2 Acetyl-CoA => Acetoacetyl-CoA + Coenzyme A; catalyst: Acetyl-CoA acetyltransferase, mitochondrial (ACAT1); EC 2.3.1.9; in Mitochondrion
11. Acetoacetyl-CoA + Water + Acetyl-CoA => Coenzyme A + 3-Hydroxy-3-methylglutaryl-CoA; catalyst: Hydroxymethylglutaryl-CoA synthase, mitochondrial (HMGCS2); EC 2.3.3.10; in Mitochondrion
12. 3-Hydroxy-3-methylglutaryl-CoA => Acetoacetic acid; catalyst: Hydroxymethylglutaryl-CoA lyase, mitochondrial (HMGCL); EC 4.1.3.4; in Mitochondrial Matrix
13. Adenosine triphosphate + Propionyl-CoA + Hydrogen carbonate => S-Methylmalonyl-CoA + Adenosine diphosphate + Phosphate; catalyst: Propionyl-CoA carboxylase beta chain, mitochondrial (PCCB), Propionyl-CoA carboxylase alpha chain, mitochondrial (PCCA); EC 6.4.1.3; in Mitochondrion
14. S-Methylmalonyl-CoA => R-Methylmalonyl-CoA; in Mitochondrion
15. R-Methylmalonyl-CoA => Succinyl-CoA; in Mitochondrion
16. Succinyl-CoA + Acetoacetic acid => Acetoacetyl-CoA + Succinic acid; catalyst: Succinyl-CoA:3-ketoacid coenzyme A transferase 1, mitochondrial (OXCT1); EC 2.8.3.5; in Mitochondrion
17. Water + (S)-Methylmalonic acid semialdehyde + Oxygen => Methylmalonic acid + Hydrogen peroxide; catalyst: Aldehyde oxidase (AOX1); in Mitochondrion
18. Methylmalonic acid => R-Methylmalonyl-CoA; in Mitochondrion
19. NAD + Water + (S)-Methylmalonic acid semialdehyde => Methylmalonic acid + NADH; catalyst: Aldehyde dehydrogenase, mitochondrial (ALDH2); EC 1.2.1.3; in Mitochondrion
20. 3-Methyl-2-oxovaleric acid + Thiamine pyrophosphate => Carbon dioxide + 2-Methyl-1-hydroxypropyl-ThPP; catalyst: 2-oxoisovalerate dehydrogenase (BCKDHB, BCKDHA); EC 1.2.4.4; in Mitochondrion
21. 2-Methyl-1-hydroxypropyl-ThPP => S-(2-Methylpropionyl)-dihydrolipoamide-E; in Mitochondrial Matrix
22. Coenzyme A + S-(2-Methylpropionyl)-dihydrolipoamide-E => Isobutyryl-CoA + Dihydrolipoamide; catalyst: Lipoamide acyltransferase component of branched-chain alpha-keto acid dehydrogenase complex, mitochondrial (DBT); EC 2.3.1.168; in Mitochondrion
23. Isobutyryl-CoA + electron-transfer flavoprotein => Reduced electron-transfer flavoprotein + Methacrylyl-CoA; catalyst: Short/branched chain specific acyl-CoA dehydrogenase, mitochondrial (ACADSB), Short-chain specific acyl-CoA dehydrogenase, mitochondrial (ACADS), Isobutyryl-CoA dehydrogenase, mitochondrial (ACAD8); EC 1.3.8.1; in Mitochondrion
24. Water + Methacrylyl-CoA => (S)-3-Hydroxyisobutyryl-CoA; catalyst: Enoyl-CoA hydratase, mitochondrial (ECHS1); EC 4.2.1.17; in Mitochondrion
25. Water + (S)-3-Hydroxyisobutyryl-CoA => Coenzyme A + (S)-3-Hydroxyisobutyric acid; catalyst: 3-hydroxyisobutyryl-CoA hydrolase, mitochondrial (HIBCH); EC 3.1.2.4; in Mitochondrion
26. NAD + (S)-3-Hydroxyisobutyric acid => (S)-Methylmalonic acid semialdehyde + Hydrogen Ion + NADH; catalyst: Enoyl-CoA hydratase, mitochondrial (ECHS1), 3-hydroxyisobutyrate dehydrogenase, mitochondrial (HIBADH); EC 1.1.1.31; in Mitochondrion
27. Isobutyryl-CoA + electron-transfer flavoprotein <=> Reduced electron-transfer flavoprotein + Methacrylyl-CoA; catalyst: Medium-chain specific acyl-CoA dehydrogenase, mitochondrial (ACADM); EC 1.3.8.7; in Mitochondrion
28. Dihydrolipoamide [Mitochondrion] + NAD [Mitochondrion] => Lipoamide [Mitochondrion] + NADH [Mitochondrial Matrix] + Hydrogen Ion [Mitochondrion]; catalyst: Dihydrolipoyl dehydrogenase E3 (DLD) in Mitochondrial Matrix; EC 1.8.1.4
29. Lipoamide => S-(2-Methylpropionyl)-dihydrolipoamide-E; catalyst: 2-oxoisovalerate dehydrogenase subunit beta, mitochondrial (BCKDHB), 2-oxoisovalerate dehydrogenase subunit alpha, mitochondrial (BCKDHA); EC 1.2.4.4; in Mitochondrial Matrix
30. Lipoamide + 2-Methyl-1-hydroxypropyl-ThPP => Thiamine pyrophosphate + S-(2-Methylbutanoyl)-dihydrolipoamide; catalyst: 2-oxoisovalerate dehydrogenase subunit beta, mitochondrial (BCKDHB), 2-oxoisovalerate dehydrogenase subunit alpha, mitochondrial (BCKDHA); EC 1.2.4.4; in Cytosol
31. Coenzyme A + S-(2-Methylbutanoyl)-dihydrolipoamide => 2-Methylbutyryl-CoA + Dihydrolipoamide; catalyst: Lipoamide acyltransferase component of branched-chain alpha-keto acid dehydrogenase complex, mitochondrial (DBT); EC 2.3.1.168; in Mitochondrion
32. 2-Methylbutyryl-CoA + electron-transfer flavoprotein => Tiglyl-CoA + Reduced electron-transfer flavoprotein; catalyst: Short/branched chain specific acyl-CoA dehydrogenase, mitochondrial (ACADSB), Short-chain specific acyl-CoA dehydrogenase, mitochondrial (ACADS); EC 1.3.8.1; in Mitochondrion
33. Water + Tiglyl-CoA => 2-Methyl-3-hydroxybutyryl-CoA; catalyst: Enoyl-CoA hydratase, mitochondrial (ECHS1); EC 4.2.1.17; in Mitochondrion
34. NAD + 2-Methyl-3-hydroxybutyryl-CoA <=> 2-Methylacetoacetyl-CoA + NADH; catalyst: 3-hydroxyacyl-CoA dehydrogenase type-2 (HSD17B10); in Mitochondrion
35. Coenzyme A + 2-Methylacetoacetyl-CoA => Propionyl-CoA + Acetyl-CoA; catalyst: 3-ketoacyl-CoA thiolase, mitochondrial (ACAA2); EC 2.3.1.16; in Mitochondrion
36. 2-Methylbutyryl-CoA + electron-transfer flavoprotein <=> Tiglyl-CoA + Reduced electron-transfer flavoprotein; catalyst: Medium-chain specific acyl-CoA dehydrogenase, mitochondrial (ACADM); EC 1.3.8.7; in Mitochondrion
37. α-Ketoisovaleric acid + Thiamine pyrophosphate => Carbon dioxide + 2-Methyl-1-hydroxypropyl-ThPP; catalyst: 2-oxoisovalerate dehydrogenase (BCKDHA, BCKDHB); EC 1.2.4.4; in Cytosol
38. Ketoleucine + Thiamine pyrophosphate => Carbon dioxide + 3-Methyl-1-hydroxybutyl-ThPP; catalyst: 2-oxoisovalerate dehydrogenase (BCKDHB, BCKDHA); EC 1.2.4.4; in Mitochondrion
39. 3-Methyl-1-hydroxybutyl-ThPP + 2-Methyl-1-hydroxypropyl-ThPP => Thiamine pyrophosphate; catalyst: 2-oxoisovalerate dehydrogenase subunit alpha, mitochondrial (BCKDHA), 2-oxoisovalerate dehydrogenase subunit beta, mitochondrial (BCKDHB); EC 1.2.4.4; in Mitochondrial Matrix
40. 3-Methyl-1-hydroxybutyl-ThPP + Lipoamide => S-(3-Methylbutanoyl)-dihydrolipoamide-E; catalyst: 2-oxoisovalerate dehydrogenase subunit alpha, mitochondrial (BCKDHA), 2-oxoisovalerate dehydrogenase subunit beta, mitochondrial (BCKDHB); EC 1.2.4.4; in Mitochondrial Matrix
41. S-(3-Methylbutanoyl)-dihydrolipoamide-E + Coenzyme A => Isovaleryl-CoA + Dihydrolipoamide; catalyst: Lipoamide acyltransferase component of branched-chain alpha-keto acid dehydrogenase complex, mitochondrial (DBT); EC 2.3.1.168; in Mitochondrion
42. electron-transfer flavoprotein + Isovaleryl-CoA => Reduced electron-transfer flavoprotein + 3-Methylcrotonyl-CoA; catalyst: Isovaleryl-CoA dehydrogenase, mitochondrial (IVD); EC 1.3.8.4; in Mitochondrion
43. electron-transfer flavoprotein + Isovaleryl-CoA <=> Reduced electron-transfer flavoprotein + 3-Methylcrotonyl-CoA; catalyst: Medium-chain specific acyl-CoA dehydrogenase, mitochondrial (ACADM); EC 1.3.8.7; in Mitochondrion

Linked pathways
Pyrimidine Metabolism (SMP0000046) via (S)-beta-Aminoisobutyric acid; Citric Acid Cycle (SMP0000057) via Acetyl-CoA, Succinyl-CoA; Propanoate Metabolism (SMP0000016) via Propionyl-CoA

Proteins
3-hydroxyisobutyrate dehydrogenase, mitochondrial (HIBADH, P31937); Enoyl-CoA hydratase, mitochondrial (ECHS1, P30084); Isovaleryl-CoA dehydrogenase, mitochondrial (IVD, P26440); Medium-chain specific acyl-CoA dehydrogenase, mitochondrial (ACADM, P11310); Short-chain specific acyl-CoA dehydrogenase, mitochondrial (ACADS, P16219); Aldehyde oxidase (AOX1, Q06278); 3-hydroxyacyl-CoA dehydrogenase type-2 (HSD17B10, Q99714); Short/branched chain specific acyl-CoA dehydrogenase, mitochondrial (ACADSB, P45954); Methylmalonate-semialdehyde dehydrogenase [acylating], mitochondrial (ALDH6A1, Q02252); Dihydrolipoyl dehydrogenase, mitochondrial (DLD, P09622); Aldehyde dehydrogenase, mitochondrial (ALDH2, P05091); Hydroxymethylglutaryl-CoA lyase, mitochondrial (HMGCL, P35914); Branched-chain-amino-acid aminotransferase, cytosolic (BCAT1, P54687); 2-oxoisovalerate dehydrogenase subunit alpha, mitochondrial (BCKDHA, P12694); 2-oxoisovalerate dehydrogenase subunit beta, mitochondrial (BCKDHB, P21953); 3-ketoacyl-CoA thiolase, mitochondrial (ACAA2, P42765); Hydroxymethylglutaryl-CoA synthase, mitochondrial (HMGCS2, P54868); Acetyl-CoA acetyltransferase, mitochondrial (ACAT1, P24752); Methylcrotonoyl-CoA carboxylase subunit alpha, mitochondrial (MCCC1, Q96RQ3); Methylcrotonoyl-CoA carboxylase beta chain, mitochondrial (MCCC2, Q9HCC0); 4-aminobutyrate aminotransferase, mitochondrial (ABAT, P80404); Propionyl-CoA carboxylase alpha chain, mitochondrial (PCCA, P05165); Propionyl-CoA carboxylase beta chain, mitochondrial (PCCB, P05166); Succinyl-CoA:3-ketoacid coenzyme A transferase 1, mitochondrial (OXCT1, P55809); 3-hydroxyisobutyryl-CoA hydrolase, mitochondrial (HIBCH, Q6NVY1); Isobutyryl-CoA dehydrogenase, mitochondrial (ACAD8, Q9UKU7); Methylglutaconyl-CoA hydratase, mitochondrial (AUH, Q13825); Lipoamide acyltransferase component of branched-chain alpha-keto acid dehydrogenase complex, mitochondrial (DBT, P11182)

Metabolites
(S)-3-Hydroxyisobutyric acid; (S)-3-Hydroxyisobutyryl-CoA; (S)-Methylmalonic acid semialdehyde; (S)-beta-Aminoisobutyric acid; 2-Methyl-1-hydroxypropyl-ThPP; 2-Methyl-3-hydroxybutyryl-CoA; 2-Methylacetoacetyl-CoA; 2-Methylbutyryl-CoA; 3-Hydroxy-3-methylglutaryl-CoA; 3-Hydroxyisovaleryl-CoA; 3-Methyl-1-hydroxybutyl-ThPP; 3-Methyl-2-oxovaleric acid; 3-Methylcrotonyl-CoA; 3-Methylglutaconyl-CoA; Acetoacetic acid; Acetoacetyl-CoA; Acetyl-CoA; Adenosine diphosphate; Adenosine triphosphate; Carbon dioxide; Coenzyme A; Dihydrolipoamide; Hydrogen Ion; Hydrogen carbonate; Hydrogen peroxide; Isobutyryl-CoA; Isovaleryl-CoA; Ketoleucine; L-Glutamic acid; L-Isoleucine; L-Leucine; L-Valine; Lipoamide; Methacrylyl-CoA; Methylmalonic acid; NAD; NADH; Oxoglutaric acid; Oxygen; Phosphate; Propionyl-CoA; R-Methylmalonyl-CoA; Reduced electron-transfer flavoprotein; S-(2-Methylbutanoyl)-dihydrolipoamide; S-(2-Methylpropionyl)-dihydrolipoamide-E; S-(3-Methylbutanoyl)-dihydrolipoamide-E; S-Methylmalonyl-CoA; Succinic acid; Succinyl-CoA; Thiamine pyrophosphate; Tiglyl-CoA; Water; electron-transfer flavoprotein; α-Ketoisovaleric acid

References
PMID 1382150, PMID 19015156, PMID 21104317, PMID 22326532, PMID 2365818, PMID 8651316, PMID 21844576, PMID 1420356, PMID 14702039, PMID 8406489, PMID 3693355, PMID 3278312, PMID 8617516